# 5-Amino-2-oxopentanoic acid + Urea <=> 5-Guanidino-2-oxopentanoate + H2O
KEGG reaction R03250

## Equation
5-Amino-2-oxopentanoic acid + Urea <=> 5-Guanidino-2-oxopentanoate + H2O

## Compounds
* H2O (C00001, H2O)
* Urea (C00086, CH4N2O)
* 5-Amino-2-oxopentanoic acid (C01110, C5H9NO3)
* 5-Guanidino-2-oxopentanoate (C03771, C6H11N3O3)

## Substrate-product pairs
* 5-Amino-2-oxopentanoic acid / 5-Guanidino-2-oxopentanoate (RC00024)
* Urea / 5-Guanidino-2-oxopentanoate (RC00329)

## Pathways
* D-Amino acid metabolism (map00470)
* Metabolic pathways (map01100)

## Comment
* unclear reaction
